Pathway figure: 11-oxygenated androgens in prostate cancer
Paper: The role of 11-oxygenated androgens in prostate cancer. Gido Snaterse, et al. Endocr Oncol. 2023 Jan 1;3(1):e220072. PMC10305623, F1
Text mining of the figure suggests these Homo sapiens genes: SRD5A2, PC, AR, AKR1C3, HSD17B2, HSD3B1, AKR1C2, HSD17B6

Caption: An overview of the major androgen and 11-oxygenated androgen pathways in the testis, adrenal gland, prostate cancer (PC) and castration-resistance prostate cancer (CRPC). Steroidogenic enzymes that are differentially regulated in CRPC compared to PC are highlighted in blue (downregulation) and red (upregulation). An increased or decreased arrow size in the 11-oxygenated androgen pathway indicates if the reaction is known to be substantially more or less efficient compared to the classical androgen pathway. Enzymes or proteins known to be affected by clinically relevant gain-of-functions mutations are highlighted in purple. The inhibitory actions of frequently used treatments in CRPC are shown in orange. This figure was prepared using https://www.biorender.com/.
